Glycolysis in Legionella pneumophila (strain Lens)

Class: Carbohydrate degradation

Sub-pathway: D-glyceraldehyde 3-phosphate and glycerone phosphate from D-glucose
Step 2 of 4: Glucose-6-phosphate isomerase, gene pgi (lpl0796), UniProt Q5WYE0, EC 5.3.1.9
  alpha-D-glucose 6-phosphate = beta-D-fructose 6-phosphate [RHEA:11816]
  Location: Cytoplasm
  Function: Catalyzes the reversible isomerization of glucose-6-phosphate to fructose-6-phosphate.
  Evidence for the pathway: by sequence model

Sub-pathway: D-glyceraldehyde 3-phosphate from glycerone phosphate
Step 1 of 1: Triosephosphate isomerase, gene tpiA (lpl2707), UniProt Q5WT18, EC 5.3.1.1
  D-glyceraldehyde 3-phosphate = dihydroxyacetone phosphate [RHEA:18585]
  Location: Cytoplasm
  Evidence for the pathway: by sequence model

Sub-pathway: pyruvate from D-glyceraldehyde 3-phosphate
Step 2 of 5: Phosphoglycerate kinase, gene pgk (lpl0137), UniProt Q5X084, EC 2.7.2.3
  (2R)-3-phosphoglycerate + ATP = (2R)-3-phospho-glyceroyl phosphate + ADP [RHEA:14801]
  Location: Cytoplasm
  Evidence for the pathway: by sequence model
Step 3 of 5: 2,3-bisphosphoglycerate-independent phosphoglycerate mutase, gene gpmI (lpl0539), UniProt Q5WZ43, EC 5.4.2.12
  (2R)-2-phosphoglycerate = (2R)-3-phosphoglycerate [RHEA:15901]
  Cofactors: Mn(2+)
  Function: Catalyzes the interconversion of 2-phosphoglycerate and 3-phosphoglycerate.
  Evidence for the pathway: by sequence model
Step 4 of 5: Enolase, gene eno (lpl2015), UniProt Q5WV02, EC 4.2.1.11
  (2R)-2-phosphoglycerate = phosphoenolpyruvate + H2O [RHEA:10164]
  Cofactors: Mg(2+)
  Location: Cytoplasm. Secreted. Cell surface
  Evidence for the pathway: by sequence model
